MNXR199183: thiohydroximate-O-sulfate sulfate/sulfur-lyase (nitrile-forming)

Reaction: sulfur (MNXM1107418) + sulfate (MNXM58) + Nitrile (MNXM728772) = N-(Sulfonatooxy)alkanimidothioate (MNXM1562542)
Not balanced or not checked.
Compounds:
- sulfur (MNXM1107418; chebi:26833), S, charge 0, SMILES S
- sulfate (MNXM58; chebi:16189), O4S, charge -2, SMILES O=S(=O)([O-])[O-]
- Nitrile (MNXM728772; keggC:C00726), CN*, charge 0, SMILES [*]C#N
- N-(Sulfonatooxy)alkanimidothioate (MNXM1562542; keggC:C22630), CH2NO4S2*, charge 0, SMILES [*]C(S)=NOS(=O)(=O)O
EC numbers: 4.8.1.5 (thiohydroximate-O-sulfate sulfate/sulfur-lyase (nitrile-forming))

The same reaction in each source database:
- KEGG R13121 (thiohydroximate-O-sulfate sulfate/sulfur-lyase (nitrile-forming)): N-(Sulfonatooxy)alkanimidothioate <=> Nitrile + Sulfate + Sulfur
